Organism: Escherichia coli K-12 MG1655
EC: 3.5.1.2
Location: Cytoplasmic
General function: Involved in glutaminase activity
Specific function: L-glutamine + H(2)O = L-glutamate + NH(3)

Pathways
Alanine, aspartate and glutamate metabolism (ec00250); Arginine and proline metabolism (ec00330); D-Glutamine and D-glutamate metabolism (ec00471); Metabolic pathways (eco01100); Nitrogen metabolism (ec00910)

Reactions
L-Glutamine + Water => L-Glutamate + Ammonia (R00256; PMID 22102590)
L-Glutamine + Water => L-Glutamic acid + Ammonia + L-Glutamate

Metabolites
Ammonia; Ammonium; D-Glutamic acid; D-Glutamine; L-Glutamate; L-Glutamine; Water

Gene Ontology
Function: catalytic activity; glutaminase activity; hydrolase activity; hydrolase activity, acting on carbon-nitrogen (but not peptide) bonds; hydrolase activity, acting on carbon-nitrogen (but not peptide) bonds, in linear amides
Process: cellular amino acid and derivative metabolic process; cellular amino acid metabolic process; cellular metabolic process; glutamine family amino acid metabolic process; glutamine metabolic process; metabolic process

References
PMID 9278503, PMID 16738553, PMID 18723842

Protein: Glutaminase 1 (glsA1, b0485, UniProt P77454)